# Rutamycin (USAN/INN)
KEGG drug D05778

[Properties]
- Formula: C44H72O11
- Exact mass: 776.5075
- Mol weight: 777.0359

[Efficacy]
- Antifungal

[Comment]
- Same as: C11314

[Cross-references]
- CAS: 1404-59-7
- PubChem: 47207439
- ChEBI: 7753
- LigandBox: D05778
- NIKKAJI: J14.347B
